EC 1.7.3.3: factor-independent urate hydroxylase (BRENDA) (part 3 of 5)

Gabison, L.; Prange, T.; Colloch, N.; El Hajji, M.; Castro, B.; Chiadmi, M. Structural analysis of urate oxidase in complex with its natural substrate inhibited by cyanide: mechanistic implications (2008), BMC Struct. Biol., 8, 32.
Organisms: Aspergillus flavus
Protein: uaZ (Q00511)
Reaction and mechanism: urate + O2 + H2O = 5-hydroxyisourate + H2O2 (catalytic mechanism, overview)
Natural substrates and products: urate + O2 + H2O -> 5-hydroxyisourate + H2O2 (urate oxidase catalyzes the hydroxylation of uric acid into the metastable product 5-hydroxyisourate in the presence of molecular oxygen as part of the purine degradation pathway. 5-Hydroxyisourate decays slowly to allantoin, a process independent of oxygen and associated with the release of CO)
Substrates and products: urate + O2 + H2O -> 5-hydroxyisourate + H2O2 (substrate binding involves residues Arg176 and Glu228, that hold the substrate, Phe159 closing one end of the cavity below, and the two residues Asn254 and Thr57, forming another tweezers above the mean plane of the ligand that construct a location where efficient electron transfer can take place at a low energy level via the catalytic triad Thr57, Lys10, and His256)
Inhibitors (-): cyanide
Crystal structure: enzyme in complex with substrate urate and inhibitor cyanide, X-ray diffraction structure determination and analysis
Names used: Uox; uricase

Oksanen, E.; Blakeley, M.P.; Bonnete, F.; Dauvergne, M.T.; Dauvergne, F.; Budayova-Spano, M. Large crystal growth by thermal control allows combined X-ray and neutron crystallographic studies to elucidate the protonation states in Aspergillus flavus urate oxidase (2009), J. R. Soc. Interface, 6 Suppl 5, 599-610.
Organisms: Aspergillus flavus
Natural substrates and products: urate + O2 + H2O -> 5-hydroxyisourate + H2O2 (purine metabolism; product: a metastable intermediate, which is further degrades to allantoin)
Inhibitors (-): 8-Azaxanthine (substrate analogue binds in the active site of the enzyme); 9-methyluric acid (substrate analogue)
Source tissue: commercial preparation
Subunits: homotetramer (determined by X-ray crystallography, formed by crystallographic symmetry operations)
Molecular weight: 137000 Da (for the homotetramer, determined by neutron crystallographic analysis)
Crystal structure: crystals of about a few tens of micrometres in size, which is nucleated previously in crystallization batch containing 5% PEG 8000, 100 mM NaCl, 8 mg/ml uox-substrate complex and 100 mM Tris-HCl pH 8.5, are used as seeds and their size and quality are further improved using a temperature-control device, large crystals of Uox, co-crystallized with its substrates analogues 8-azaxanthine, 9-methyluric acid or the natural substrate in the presence of cyanide (0.5-2 mg/ml), and soaks with the natural substrate in the absence of cyanide, diffracting to high resolutions are obtained, in the presence of different inhibitors, the crystal form of Uox has a body-centred orthorhombic symmetry and one of the largest primitive unit-cell volumes (a: 80 A, b: 96 A, c: 106 A)
Application: medicine (urate oxidase is used to reduce toxic urate accumulation during chemotherapy)
Names used: Uox; Urate oxidase

Liu, Z.; Lu, D.; Li, J.; Chen, W.; Liu, Z. Strengthening intersubunit hydrogen bonds for enhanced stability of recombinant urate oxidase from Aspergillus flavus: molecular simulations and experimental validation (2009), Phys. Chem. Chem. Phys., 11, 333-340.
Organisms: Aspergillus flavus
Protein: uaZ (Q00511)
Natural substrates and products: urate + O2 + H2O -> 5-hydroxyisourate + H2O2 (first step in uric acid degradation)
Subunits: homotetramer (determined by gel filtration, tunnel-shaped homotetramer, each of the 4 active sites in UOX is formed by residues from 2 subunits and located at the subunit-subunit interface)
pH optimum: 8.9 (assay at)
pH stability: 7 (UOX is deactivated at different protein concentrations at 45°C in 20 mM phosphate containing 0.15 M NaCl, 0.01 mg/ml UOX is deactivated much faster than its counterparts at concentrations of 0.1 and 1.0 mg/ml)
Thermal stability: thermal deactivation of recombinant UOX at neutral pH is associated with the loss of intersubunit hydrogen bonds, subunit is unstable at room temperature and unfolds rapidly at 100°C, tetramer has significantly higher stability than its subunit
Organic solvents: DMSO (the residual recombinant UOX activity in the presence of DMSO is significantly higher than that in pure H2O, the residual UOX activity increases in response to the increase in the DMSO concentration up to 20%, further increase in DMSO concentration (50-70%) results in significant UOX deactivation); Methanol (the residual recombinant UOX activity in the presence of methanol is significantly higher than that in pure H2O, the residual UOX activity increases in response to the increase in the methanol concentration up to 20%, further increase in methanol concentration (50-70%) results in significant UOX deactivation)
Cloning: expressed in Escherichia coli BL21 (DE3)
Application: medicine (substitute for allopurinol in the management of gout and hyperuricaemia)
Names used: Rasburicase (commercially available recombinant enzyme); Uox; Urate oxidase

Scaraffia, P.Y.; Tan, G.; Isoe, J.; Wysocki, V.H.; Wells, M.A.; Miesfeld, R.L. Discovery of an alternate metabolic pathway for urea synthesis in adult Aedes aegypti mosquitoes (2008), Proc. Natl. Acad. Sci. USA, 105, 518-523.
Organisms: Aedes aegypti, Aedes aegypti NH-Rockefeller
Protein: UO (Q17J02) (NH-Rockefeller strain) [Aedes aegypti, Aedes aegypti NH-Rockefeller]
Activators (+): 1 h after feeding with ammonium chloride highest expression of urate oxidase in fat body, 6 h after feeding with ammonium chloride highest expression of urate oxidase in malpighian tubules [Aedes aegypti]; in fat body 3fold increased expression towards end of blood meal digestion [Aedes aegypti]; in malpighian tubule expression induced in response to a blood meal, maximum level 24 h after feeding [Aedes aegypti]
Inhibitors (-): reduced levels of mRNA levels of urate oxidase after knock down of urate oxidase gene expression [Aedes aegypti]
Source tissue: fat body [Aedes aegypti]; malpighian tubule [Aedes aegypti]
Names used: AaUO [Aedes aegypti]; Urate oxidase [Aedes aegypti]

Chen, M.; Cai, L.; Fang, Z.; Tian, H.; Gao, X.; Yao, W. Site-specific incorporation of unnatural amino acids into urate oxidase in Escherichia coli (2008), Protein Sci., 17, 1827-1833.
Organisms: Cyberlindnera jadinii
Natural substrates and products: purine degradation, urate oxidase catalyzes the oxidation of uric acid with poor solubility to produce 5-hydroxyisourate and allantoin
Specific activity: 2.49 µmol/min/mg (urate oxidase including p-azido-L-phenylalanine instead of Phe at position 281, in 0.1 M borate, pH 8.4); 8.26 µmol/min/mg (urate oxidase including p-azido-L-phenylalanine instead of Phe at position 170, in 0.1 M borate, pH 8.4); 16.33 µmol/min/mg (natural uricase, in 0.1 M borate, pH 8.4)
pH optimum: 8.4 (assay at)
Temperature optimum: 25 °C (assay at)
Cloning: developing of a method for genetically incorporating p-azido-L-phenylalanine into target protein in Escherichia coli in a site-specific manner utilizing a tyrosyl suppressor tRNA/aminoacyl-tRNA synthetase system, substitution of p-azido-L-phenylalanine for F170 or F281 in urate oxidase, optimization of the system by adding a Shine-Dalgarno sequence and tandem suppressor tRNA in order to increase the expression levels of tyrosyl suppressor tRNA and aminoacyl-tRNA synthetase
Purification: by Ni-NTA affinity chromatography
Application: drug development (urate oxidase has the potential to be a therapeutic target for the treatment of gout)
Names used: Urate oxidase; uricase

Kai, L.; Ma, X.; Zhou, X.; Jia, X.; Li, X.; Guo, K. Purification and characterization of a thermostable uricase from Microbacterium sp. strain ZZJ4-1 (2008), World J. Microbiol. Biotechnol., 24, 401-406.
Organisms: Microbacterium sp., Microbacterium sp. ZZJ4-1
Natural substrates and products: urate + O2 + H2O -> 5-hydroxyisourate + H2O2 [Microbacterium sp., Microbacterium sp. ZZJ4-1]
Metals and ions: Fe3+ (activates) [Microbacterium sp.]; a metal ion is possibly strongly bound in the enzyme and forms part of the uricase structure [Microbacterium sp.]
Inhibitors (-): Ag+ (95% inhibition at 1 mM) [Microbacterium sp.]; Hg2+ (98% inhibition at 1 mM) [Microbacterium sp.]; Li+ (18.5% inhibition at 1 mM) [Microbacterium sp.]; no inhibition by Cu2+, Fe3+, or Zn2+ [Microbacterium sp.]; o-phenanthroline (99% inhibition at 2 mM) [Microbacterium sp.]; SDS (49% inhibition at 0.5% w/v) [Microbacterium sp.]
KM: 0.31 mM for Urate (pH 8.5, 30°C) [Microbacterium sp.]
kcat: 3.01 s-1 for Urate (pH 8.5, 30°C) [Microbacterium sp.]
Specific activity: 5.32 µmol/min/mg (purified enzyme) [Microbacterium sp.]
Subunits: x * 34000, SDS-PAGE [Microbacterium sp.]
Molecular weight: 34000 Da (x * 34000, SDS-PAGE) [Microbacterium sp.]
pH optimum: 8.5 [Microbacterium sp.]
pH range: 6.5-11 (pH 6.5: about 40% of maximal activity, pH 10.0: about 50% of maximal activity) [Microbacterium sp.]
Temperature optimum: 30 °C [Microbacterium sp.]
Temperature range: 20-55 °C (20°C: about 80% of maximal activity, maximal activity at 30°C, 55°C: about 55% of maximal activity) [Microbacterium sp.]
pH stability: 6 (25°C, 18 h, about 60% loss of activity) [Microbacterium sp.]; 7-10 (purified enzyme, 25°C, 18 h, stable) [Microbacterium sp.]; 11 (25°C, 18 h, about 60% loss of activity) [Microbacterium sp.]
Thermal stability: the molecular structure of enzyme has a reversible change at a temperature between 30°C and 60°C [Microbacterium sp.]; 65 °C (30 min, the purified enzyme retains 98.9% of its original activity) [Microbacterium sp.]; 70 °C (30 min, the purified enzyme retains 64% of its original activity) [Microbacterium sp.]
Purification: native enzyme 19.7fold by ammonium sulfate fractionation, anion exchange exchange and hydrophobic interaction chromatography, and gel filtration [Microbacterium sp.]
Names used: urate oxidoreductase [Microbacterium sp.]

Collings, I.; Watier, Y.; Giffard, M.; Dagogo, S.; Kahn, R.; Bonnete, F.; Wright, J.P.; Fitch, A.N.; Margiolaki, I. Polymorphism of microcrystalline urate oxidase from Aspergillus flavus (2010), Acta Crystallogr. Sect. D, 66, 539-548.
Organisms: Aspergillus flavus
Protein: uaZ (Q00511)
Inhibitors (-): 8-Azaxanthine
Subunits: homotetramer (x-ray crystallography)
Molecular weight: 135000 Da
Crystal structure: ligand-free Uox crystallized with NH4Cl and 15% (w/v) PEG 8000, ligand-free Uox crystallized in water with 10% (w/v) PEG 8000, ligand-free Uox crystallized with NaCl and 15% (w/v) PEG 8000, ligand-free Uox crystallized with (NH4)2SO4 and 15% (w/v) PEG 8000, ligand-free Uox crystallized with NaCl and 8% PEG 8000, ligand-free Uox crystallized with KCl and 10% (w/v) PEG 8000, and Uox complexed with 8-azaxanthine and crystallized with NaCl and 10% (w/v) PEG 8000, in 50 mM Tris buffer pH 8.0
Cloning: expressed in Saccharomyces cerevisiae
Purification: Superdex S200PG gel filtration
Names used: Rasburicase; Uox; Urate oxidase

Zhao, Y.; Yang, X.; Li, X.; Bu, Y.; Deng, P.; Zhang, C.; Feng, J.; Xie, Y.; Zhu, S.; Yuan, H.; Yu, M.; Liao, F. Reversible inactivation of an intracellular uricase from Bacillus fastidiosus via dissociation of homotetramer into homodimers in solutions of low ionic strength (2009), Biosci. Biotechnol. Biochem., 73, 2141-2144.
Organisms: Metabacillus fastidiosus, Metabacillus fastidiosus ATCC 26904
Protein: C5HDG5 [Metabacillus fastidiosus, Metabacillus fastidiosus ATCC 26904]
Substrates and products: urate + O2 + H2O -> 5-hydroxyisourate + H2O2 [Metabacillus fastidiosus, Metabacillus fastidiosus ATCC 26904]
Subunits: homotetramer (4 * 000, SDS-PAGE, homotetrameric uricase in water dissociates into inactive homodimers that can form active homotetramers again in solutions of high ionic strength) [Metabacillus fastidiosus]
Molecular weight: 144000 Da (native enzyme, gel filtration) [Metabacillus fastidiosus]
Stability: uricase is reversibly inactivated in solutions of low ionic strength (like during dialysis against water). After incubation for 2 h in 100 mM sodium chloride in water at 4°C, the dialysis-inactivated uricase shows about 70% of the maximal specific activity. After incubation for 2 h in 100 mM Tris-HCl pH 8.0 plus 100 mM NaCl at 4°C, the dialysis-inactivated uricase shows about 90% of the maximal specific activity. After pre-incubation for 0.5 h in sodim borate plus 100 mM NACL at 25°C followed by the direct addition of urate to measure its activity, the dialysis-inactivated uricase shows about 80% of the maximal specific activity [Metabacillus fastidiosus]
Names used: uricase [Metabacillus fastidiosus]

Zhang, C.; Yang, X.; Feng, J.; Yuan, Y.; Li, X.; Bu, Y.; Xie, Y.; Yuan, H.; Liao, F. Effects of modification of amino groups with poly(ethylene glycol) on a recombinant uricase from Bacillus fastidiosus (2010), Biosci. Biotechnol. Biochem., 74, 1298-1301.
Organisms: Metabacillus fastidiosus, Metabacillus fastidiosus ATCC 29604
Protein: C5HDG5 [Metabacillus fastidiosus, Metabacillus fastidiosus ATCC 29604]
Substrates and products: urate + O2 + H2O -> 5-hydroxyisourate + H2O2 [Metabacillus fastidiosus, Metabacillus fastidiosus ATCC 29604]
Metals and ions: Ca2+ (strong activation at 10 mM) [Metabacillus fastidiosus]; K+ (slight activation at 10 mM) [Metabacillus fastidiosus]; Mg2+ (strong activation at 10 mM) [Metabacillus fastidiosus]; Na+ (slight activation at 10 mM) [Metabacillus fastidiosus]; NH4Cl (slight activation at 10 mM) [Metabacillus fastidiosus]
Inhibitors (-): adenine (negligible inhibition at 0.5 mM at pH 9.2) [Metabacillus fastidiosus]; Cu2+ (strong inhibition at 0.2 mM, negligible inhibition at 0.005 mM) [Metabacillus fastidiosus]; Fe2+ (strong inhibition at 0.2 mM, negligible inhibition at 0.005 mM) [Metabacillus fastidiosus]; hypoxanthine (negligible inhibition at 0.5 mM at pH 9.2) [Metabacillus fastidiosus]; oxonate [Metabacillus fastidiosus]; xanthine [Metabacillus fastidiosus]
Ki: 0.008 mM for oxonate (unmodified enzyme, 50 mM borate buffer, 25°C, pH 9.2) [Metabacillus fastidiosus]; 0.055 mM for xanthine (unmodified enzyme, 50 mM borate buffer, 25°C, pH 9.2) [Metabacillus fastidiosus]; 0.1 mM for xanthine (unmodified enzyme, 50 mM borate buffer, 40°C, pH 9.2) [Metabacillus fastidiosus]
KM: 0.27 mM for Urate (unmodified enzyme, 50 mM borate buffer, 25°C, pH 9.2) [Metabacillus fastidiosus]; 0.8 mM for Urate (unmodified enzyme, 50 mM borate buffer, 40°C, pH 9.2) [Metabacillus fastidiosus]
Molecular weight: 35780 Da (MALDI-TOF mass spectrometry) [Metabacillus fastidiosus]; 35790 Da (calculated from amino acid sequence) [Metabacillus fastidiosus]
pH optimum: 9.2 (the unmodified uricase has a pH optimum of slightly below pH 9.2 which is not altered by modification with NHS esters of monomethoxy-poly(ethylene glycol)-5000 or monomethoxy-poly(ethylene glycol)-350) [Metabacillus fastidiosus]
Thermal stability: 40 °C (at 40°C in sodium borate buffer at pH 9.2, the unmodified uricase shows a thermo-inactivation half-life of about 40 h. Modification of the uricase by monomethoxy-poly(ethylene glycol)-350 slightly enhances its thermostability, and modification by monomethoxy-poly(ethylene glycol)-5000 increases its thermo-inactivation half-life to over 85 h at 40°C in sodium borate buffer at pH 9.2) [Metabacillus fastidiosus]
Stability: after modification with monomethoxy-poly(ethylene glycol)-5000, the recombinant intracellular uricase shows residual activity of about 65% [Metabacillus fastidiosus]
Cloning: expressed in Escherichia coli BL21(DE3) cells [Metabacillus fastidiosus]
Purification: DEAE-cellulose column chromatography [Metabacillus fastidiosus]
Names used: uricase [Metabacillus fastidiosus]

Tan, Q.Y.; Wang, N.; Yang, H.; Zhang, L.K.; Liu, S.; Chen, L.; Liu, J.; Zhang, L.; Hu, N.N.; Zhao, C.J.; Zhang, J.Q. Characterization, stabilization and activity of uricase loaded in lipid vesicles (2010), Int. J. Pharm., 384, 165-172.
Organisms: Cyberlindnera jadinii
Substrates and products: urate + O2 + H2O -> 5-hydroxyisourate + H2O2
Inhibitors (-): beta-mercaptoethanol (about 60% residual activity after 1 h incubation with 0.5 mM beta-mercaptoethanol at pH 8.5 and 25°C); D-sorbitol (about 70% residual activity after 1 h incubation with 0.5 mM D-sorbitol at pH 8.5 and 25°C); sodium deoxycholate (about 90% residual activity after 1 h incubation with 0.5 mM sodium deoxycholate at pH 8.5 and 25°C)
pH optimum: 8.5
pH range: 6.5-9.5 (free uricase shows at least 50% relative activity between pH 6.5 and 9.5, around pH 7.5, free uricase remains 81.16% of its maximum activity, while the uricase loaded in the lipid vesicles remains almost the same high activity (178.26%) as its optimum activity (179.72%))
Temperature optimum: 37 °C
Temperature range: 20-70 °C (free uricase shows at least 50% relative activity between 20 and 70°C)
pH stability: 7-9.5 (in case of uricase entrapped in lipid vesicles, the remaining activity keeps more than 90% during the pH of 7.0-9.5, and the maximum remaining activity is 98.04% at pH 8.0 when incubated at 40°C or 40 min. For the free uricase, the maximum remaining activity is 86.59% at pH 8.5 when incubated at 40°C or 40 min)
Thermal stability: 55 °C (uricase entrapped in lipid vesicles at enzyme concentrations of 0.005 and 0.1 mg/ml shows no loss of activity after 5 h at 55°C. Uricase entrapped in lipid vesicles at enzyme concentrations of 0.01 mg/ml shows about 35% loss of activity after 5 h at 55°C. Uricase entrapped in lipid vesicles at enzyme concentrations of 0.005 mg/ml shows about 50% loss of activity after 5 h at 55°C. The free uricase at 0.005 mg/ml is rapidly deactivated to about 30% of the initial activity within an incubation time of 2 h, while more than 70% of the initial enzyme activity remains for the uricase at 0.1 mg/ml in the identical incubation time)
Stability: at the physiological pH, significant increase of enzyme activity is found for the uricase entrapped in the lipid vesicles (1.8times that of free uricase) at their respective optimum pH. Free uricase shows rapid decrease in its enzymatic activity with a half life of less than 20 min when incubated with trypsin. Uricase entrapped in the lipid vesicles gradually loses its activity but still 50% of the original activity remains after 60 min (remaining activity is 7.32% in case of free uricase)
Storage: 4°C, free uricase in borate buffer (pH 8.5), 28 days, 70% loss of activity; 4°C, uricase in lipid vesicles in borate buffer (pH 8.5), 28 days, no loss of activity
Names used: Uox; uricase

Pfrimer, P.; de Moraes, L.M.; Galdino, A.S.; Salles, L.P.; Reis, V.C.; De Marco, J.L.; Prates, M.V.; Bloch, C.; Torres, F.A. Cloning, purification, and partial characterization of Bacillus subtilis urate oxidase expressed in Escherichia coli (2010), J. Biomed. Biotechnol., 2010, 674908.
Organisms: Bacillus subtilis, Bacillus subtilis LMD 69.3
Protein: subspecies subtilis LMD 69.3 [Bacillus subtilis, Bacillus subtilis LMD 69.3]
Substrates and products: urate + O2 + H2O -> 5-hydroxyisourate + H2O2 [Bacillus subtilis, Bacillus subtilis LMD 69.3]
Specific activity: 18 µmol/min/mg (crude extract, pH 8.0, 37°C) [Bacillus subtilis]; 39 µmol/min/mg (after 2.1fold purification, pH 8.0, 37°C) [Bacillus subtilis]
Molecular weight: 58680 Da (MALDI-TOF mass spectrometry) [Bacillus subtilis]; 58900 Da (calculated from amino acid sequence) [Bacillus subtilis]; 60000 Da (about 60000 Da, SDS-PAGE) [Bacillus subtilis]
pH optimum: 8 [Bacillus subtilis]
pH range: 7.5-8.5 [Bacillus subtilis]
Temperature optimum: 37 °C [Bacillus subtilis]
Thermal stability: 10-80 °C (about 80% relative activity at 10°C, about 85% relative activity at 20-30°C, about 90% relative activity at 37°C, about 40% relative activity at 40°C, about 30% relative activity at 50°C, about 20% relative activity at 60°C, about 10% relative activity at 70°C, and no activity at 80°C after 30 min incubation) [Bacillus subtilis]
Storage: -20°C, purified enzyme, 72 h, 20% loss of activity [Bacillus subtilis]; 37°C, purified enzyme, 12 h and 48 h, 50% and 100% loss of activity [Bacillus subtilis]; 4°C, purified enzyme, 72 h, 20% loss of activity [Bacillus subtilis]
Cloning: expressed in Escherichia coli BL21(DE3) cells [Bacillus subtilis]
Purification: Ni-NTA column chromatography [Bacillus subtilis]
Names used: Urate oxidase [Bacillus subtilis]; uricase [Bacillus subtilis]

Estarellas, C.; Frontera, A.; Quinonero, D.; Deya, P. Relevant anion-π interactions in biological systems: The case of urate oxidase (2011), Angew. Chem. Int. Ed. Engl., 50, 415-418.
Organisms: Aspergillus flavus
Protein: uaZ (Q00511)
Substrates and products: anion-pi interactions are present in the active site of the enzyme and are energetically favorable
Inhibitors (-): 8-Azaxanthine (anion-pi interactions are present in the active site of the enzyme and are energetically favorable. Uric acid and 8-azaxanthine are able to interact favorably with cyanide and chloride ions, respectively and both uric acid and 8-azaxanthine react with water); CN- (the presence of residue Phe159 enhances the interaction energy of the anion with the urate pi system)
Names used: Uaz

Liu, X.; Wen, M.; Li, J.; Zhai, F.; Ruan, J.; Zhang, L.; Li, S. High-yield expression, purification, characterization, and structure determination of tag-free Candida utilis uricase (2011), Appl. Microbiol. Biotechnol., 92, 529-537.
Organisms: Cyberlindnera jadinii
Protein: P78609
Substrates and products: urate + O2 + H2O -> 5-hydroxyisourate + H2O2
Metals and ions: Mn2+ (2 mM, 170% of initial activity)
Inhibitors (-): Cu2+ (2 mM, complete inactivation)
KM: 0.0337 mM for Urate (pH 8.0, 37°C)
Specific activity: 38.4 µmol/min/mg (recombinant protein, pH 8.0, 37°C)
Subunits: x * 34160, MALDI-TOF
Molecular weight: 34160 Da (x * 34160, MALDI-TOF)
pH optimum: 8.5
Temperature optimum: 37 °C
Storage: -20°C, 72 h, no loss of activity; 4°C, 72 h, no loss of activity
Crystal structure: to 1.93 A resolution. Space group P212121 with unit cell parameters a 69.16 A, b 139.31 A, c 256.33 A, and alpha =beta =gamma =90°
Cloning: expression in Escherichia coli
Application: synthesis (high-yield expression of uricase in Escherichia coli and establishment of an efficient three-step protein purification protocol. The purity of the recombinant protein is more than 98% and the specific activity is 38.4 IU/mg)

Geweely, N.; Nawar, L. Production, optimization, purification and properties of uricase isolated from some fungal flora in Saudi Arabian soil (2011), Aust. J. Basic Appl. Sci., 5, 220-230.
Organisms: Aspergillus niger
Protein: soil isolate
Localisation: extracellular (isoforms UI, UIII, UIII); intracellular (isoform UIV)
Subunits: x * 39700, isoform UI, x * 3050, isoform UII, x * 55300, isoform UIII, x * 18000, isoform UIV, SDS-PAGE
Molecular weight: 18000 Da (x * 39700, isoform UI, x * 3050, isoform UII, x * 55300, isoform UIII, x * 18000, isoform UIV, SDS-PAGE); 39700 Da (x * 39700, isoform UI, x * 3050, isoform UII, x * 55300, isoform UIII, x * 18000, isoform UIV, SDS-PAGE); 55300 Da (x * 39700, isoform UI, x * 3050, isoform UII, x * 55300, isoform UIII, x * 18000, isoform UIV, SDS-PAGE)
pH optimum: 8 (isoforms UI to UIV)
Temperature optimum: 27 °C (isoform UIV); 37 °C (isoforms UI, UII, UIII)

Caves, M.S.; Derham, B.K.; Jezek, J.; Freedman, R.B. Thermal inactivation of uricase (urate oxidase): mechanism and effects of additives (2013), Biochemistry, 52, 497-507.
Organisms: Candida sp. (in: Saccharomycetales)
Activators (+): dithiothreitol treatment leads to an insignificant change in specific activity below 1%
Source tissue: commercial preparation
Subunits: tetramer (4 * 36000, SDS-PAGE)
Molecular weight: 36000 Da (4 * 36000, SDS-PAGE); 140000 Da (gel filtration)
Thermal stability: the main phase of thermal inactivation follows an irreversible two-state mechanism, with loss of about 20% of the helical structure, loss of the majority of the tertiary structure, and partial exposure of tryptophan residues to solution being approximately concurrent with activity loss. This process results in the formation of aggregated molten globules. In addition, a rapid reversible denaturation phase occurs that is not completely coupled to the main phase. Enzyme inactivation is inhibited by the presence of glycerol and trimethylamine oxide. NaCl destabilizes the enzyme at elevated temperature
Cloning: expression in Escherichia coli

Zhang, C.; Fan, K.; Zhang, W.; Zhu, R.; Zhang, L.; Wei, D. Structure-based characterization of canine-human chimeric uricases and its evolutionary implications (2012), Biochimie, 94, 1412-1420.
Organisms: Canis lupus familiaris
Protein: UOX (Q5FZI9)
Substrates and products: urate + O2 + H2O -> 5-hydroxyisourate + H2O2
KM: 0.0064 mM for Urate (mutant A296V, pH 8.6, 25°C); 0.0064 mM for Urate (mutant R291K/A296V/A301S/K303R, pH 8.6, 25°C); 0.0065 mM for Urate (mutant H245L/E252A/M253I/R291K/A296V/A301S/K303R, pH 8.6, 25°C); 0.0085 mM for Urate (wild-type, pH 8.6, 25°C); 0.017 mM for Urate (mutant A89T/G91A7V92M/H245L/E252A/M253I/R291K/A296V/A301S/K303R, pH 8.6, 25°C)
kcat: 8.7 s-1 for Urate (mutant A89T/G91A7V92M/H245L/E252A/M253I/R291K/A296V/A301S/K303R, pH 8.6, 25°C); 13.6 s-1 for Urate (wild-type, pH 8.6, 25°C); 15.5 s-1 for Urate (mutant H245L/E252A/M253I/R291K/A296V/A301S/K303R, pH 8.6, 25°C); 16.1 s-1 for Urate (mutant A296V, pH 8.6, 25°C); 16.8 s-1 for Urate (mutant R291K/A296V/A301S/K303R, pH 8.6, 25°C)
kcat/KM: 510 mM-1 s-1 for Urate (mutant A89T/G91A7V92M/H245L/E252A/M253I/R291K/A296V/A301S/K303R, pH 8.6, 25°C); 1580 mM-1 s-1 for Urate (wild-type, pH 8.6, 25°C); 2390 mM-1 s-1 for Urate (mutant H245L/E252A/M253I/R291K/A296V/A301S/K303R, pH 8.6, 25°C); 2510 mM-1 s-1 for Urate (mutant A296V, pH 8.6, 25°C); 2620 mM-1 s-1 for Urate (mutant R291K/A296V/A301S/K303R, pH 8.6, 25°C)
Specific activity: 2.99 µmol/min/mg (mutant A89T/G91A7V92M/H245L/E252A/M253I/R291K/A296V/A301S/K303R, pH 8.6, 25°C); 4.22 µmol/min/mg (wild-type, pH 8.6, 25°C); 4.91 µmol/min/mg (mutant H245L/E252A/M253I/R291K/A296V/A301S/K303R, pH 8.6, 25°C); 5.68 µmol/min/mg (mutant A296V, pH 8.6, 25°C); 5.94 µmol/min/mg (mutant R291K/A296V/A301S/K303R, pH 8.6, 25°C)
Variants: A296V (about 50% ioncrease in catalytic efficiency); A89T/G91A7V92M/H245L/E252A/M253I/R291K/A296V/A301S/K303R (replacement with the corresponding residues of human enzyme. About 30% of wild-type catalytic efficiency); H245L/E252A/M253I/R291K/A296V/A301S/K303R (replacement with the corresponding residues of human enzyme. Catalytic efficiency is higher than in wild-type, but below the efficiency of mutant R291K/A296V/A301S/K303R); I115V/H119R/L120F/H245L/E252A/M253I/R291K/A296V/A301S/K303R (replacement with the corresponding residues of human enzyme, complete loss of activity); R119H (complete loss of activity); R291K/A296V/A301S/K303R (replacement with the corresponding residues of human enzyme. About 50% increase in catalytic efficiency)
Crystal structure: homology modeling of monomeric enzyme. The highly conserved residue Gly290 could interact with Asn262 and His264. Residue substitutions near Gly290 may affect its spatial orientation and result in changes in catalysis.Gly290 is likely to participate in the structure of the active site and to be involved in oxygen-binding
Cloning: expression in Escherichia coli

Dmytruk, K.; Smutok, O.; Dmytruk, O.; Schuhmann, W.; Sibirny, A. Construction of uricase-overproducing strains of Hansenula polymorpha and its application as biological recognition element in microbial urate biosensor (2011), BMC Biotechnol., 11, 58.
Organisms: Ogataea angusta
Substrates and products: urate + O2 + H2O -> 5-hydroxyisourate + H2O2
Specific activity: 0.067 µmol/min/mg (wild-type, pH 8.9, 25°C); 2.67 µmol/min/mg (recombinant strain overexpressing the enzyme, pH 8.9, 25°C)
Cloning: overexpression in Pichia angusta
Application: analysis (development of an urate-selective microbial biosensor cells of the recombinant thermotolerant methylotrophic yeast Hansenula polymorpha as biorecognition element. The UOX producing cells are coupled to horseradish peroxidase and immobilized on graphite electrodes by physical entrapment behind a dialysis membrane. A high urate selectivity with a detection limit of about 8 microM is found)
Names used: Uox

Fang, Z.; Liu, Y.; Liu, J.; Sun, R.; Chen, H.; Gao, X.; Yao, W. Designing and engineering of a site-specific incorporation of a keto group in uricase (2011), Chem. Biol. Drug Des., 78, 353-360.
Organisms: Methanocaldococcus jannaschii
Cloning: expression in Escherichia coli
Application: pharmacology (urate oxidase is a potential therapeutic protein in the prevention and treatment of tumor lysis syndrome and hyperuricemia. However, its severe immunogenicity limits its clinical application. Engineering site-specific modifications of keto groups in urate oxidase by using evolved Methanocaldococcus jannaschii aminoacyl-tRNA synthetase(s)/suppressor tRNA pairs reduces its antigenicity. The mutated uricase exhibits decreased antigenic properties, while its catalytic activities remain unchanged)
Names used: Urate oxidase

Wei, D.; Huang, X.; Qiao, Y.; Rao, J.; Wang, L.; Liao, F.; Zhan, C. Catalytic mechanisms for cofactor-free oxidase-catalyzed reactions reaction pathways of uricase-catalyzed oxidation and hydration of uric acid (2017), ACS Catal., 7, 4623-4636 .
Organisms: Aspergillus flavus
Protein: uaZ (Q00511)
Crystal structure: quantum mechanical/molecular mechanical calculations based on PDB entry 4N9M. The oxidation consists of chemical transformation from 8-hydroxyxythine to an anionic radical via a proton transfer along with an electron transfer, proton transfer to the O2- anion (radical), diradical recombination to form a peroxo intermediate, and dissociation of H2O2 to generate the dehydrourate. Hydration is initiated by the nucleophilic attack of a water molecule on dehydrourate, along with a concerted proton transfer through residue Thr69 in the catalytic site. Hydration is the rate-determining step
Names used: Uaz

Feng, T.; Yang, X.; Wang, D.; Hu, X.; Liao, J.; Pu, J.; Zhao, X.; Zhan, C.G.; Liao, F. A practical system for high-throughput screening of mutants of Bacillus fastidiosus uricase (2017), Appl. Biochem. Biotechnol., 181, 667-681 .
Organisms: Metabacillus fastidiosus
Protein: C5HDG5
Substrates and products: urate + O2 + H2O -> 5-hydroxyisourate + H2O2
KM: 0.27 mM for Urate (mutant L1711I/Y182F/Y187F/A193S, pH 9.2, 27°C); 0.31 mM for Urate (wild-type, pH 9.2, 27°C)
Specific activity: 6.8 µmol/min/mg (wild-type, pH 9.2, 27°C); 8.3 µmol/min/mg (mutant L1711I/Y182F/Y187F/A193S, pH 9.2, 27°C)
Variants: L171I/Y182F/Y187F/A193S (mutant displays higher activity and lower thermostability); V144A (mutant displays higher activity and consistent thermostability)
Stability: half-life of wild-type at pH 7.4, 37°C is 22 days, half-life of mutant L1711I/Y182F/Y187F/A193S is 0.3 days
Cloning: expression in Escherichia coli
Application: analysis (development of a high-throughput screening system of Bacillus fastidiosus uricase mutants, using 96-well plates and monitoring of uric acid by absorbance at 298 nm)

Feng, J.; Wang, L.; Liu, H.; Yang, X.; Liu, L.; Xie, Y.; Liu, M.; Zhao, Y.; Li, X.; Wang, D.; Zhan, C.G.; Liao, F. Crystal structure of Bacillus fastidious uricase reveals an unexpected folding of the C-terminus residues crucial for thermostability under physiological conditions (2015), Appl. Microbiol. Biotechnol., 99, 7973-7986 .
Organisms: Metabacillus fastidiosus, Metabacillus fastidiosus ATCC 29604
Protein: C5HDG5 [Metabacillus fastidiosus, Metabacillus fastidiosus ATCC 29604]
Variants: D307R (mutant is an inactive homotetramer of lower solubility) [Metabacillus fastidiosus]; E318R (mutant is similar to S314Stop) [Metabacillus fastidiosus]; L322D (mutant behaves similar to wild-type) [Metabacillus fastidiosus]; L322R (mutant shows reduced activity and thermal stability at pH 7.4, enhanced stability at pH 9.2) [Metabacillus fastidiosus]; the folding of the C-terminal residues is crucial for thermal stability. When positive charge on residue R3 is eliminated, the mutants become inactive dimers [Metabacillus fastidiosus]; R310E (displays the lowest stability at pH 7.4 or 9.2 among tested mutants and the strongest effects of pH values on thermal stability) [Metabacillus fastidiosus]; S314Stop (mutant is a homotetramer of about 25% activity, 5 % half-life at pH 7.4 but 100 % half-life at pH 9.2) [Metabacillus fastidiosus]; Y249F (thermal stability is reduced by 50fold at pH 7.4, by about 7fold at pH 9.2) [Metabacillus fastidiosus]; Y319F (thermal stability is reduced by one magnitude at pH 7.4, but by 2fold at pH 9.2) [Metabacillus fastidiosus]; Y319F/Y249F (mutant is an inactive homotetramer) [Metabacillus fastidiosus]
Subunits: tetramer (crystallization data) [Metabacillus fastidiosus]
Thermal stability: 65 °C (pH 9.2, half-life 8 min) [Metabacillus fastidiosus]
Stability: at 37°C, pH 7.4 half-life is about 3 weeks [Metabacillus fastidiosus]; at 37°C, pH 9.2 half-life is about 6 weeks [Metabacillus fastidiosus]
Crystal structure: structure to 1.4 A resolution, showing a homotetramer containing two homodimers. In each homodimer H-bonds are found between residues E311 and Y249 and between Y319 and D257. Electrostatic interaction networks surround D307 plus R310 and intersubunit R3, K312 plus D257, E318 plus K242, and L322 plus R258 [Metabacillus fastidiosus]